Participants:
- a 2-acyl-6-alpha-D-glucosaminyl-1-(1,2-diacyl-sn-glycero-3-phospho)-1D-myo-inositol [2-acyl-6-α-D-glucosaminyl-1-(1,2-diacyl-sn-glycero-3-phospho)-1D-myo-inositol zwitterion]: CHEBI:144033; formula C18H27NO18PR3, charge 0; SMILES *C(=O)OC[C@H](COP(=O)([O-])O[C@@H]1[C@H](OC(*)=O)[C@H](O)[C@@H](O)[C@H](O)[C@H]1O[C@H]1O[C@H](CO)[C@@H](O)[C@H](O)[C@H]1[NH3+])OC(*)=O
- a 1-radyl-2-acyl-sn-glycerolipid [1-radyl-2-acyl-sn-glycerolipid]: CHEBI:144315; formula C4H5O4R3, charge 0; SMILES [1*]OC[C@H](CO[3*])OC([2*])=O
- a 2-acyl-6-alpha-D-glucosaminyl-1-(1-radyl,2-acyl-sn-glycero-3-phospho)-1D-myo-inositol [2-acyl-6-α-D-glucosaminyl-1-(1-radyl,2-acyl-sn-glycero-3-phospho)-1D-myo-inositol zwitterion]: CHEBI:143817; formula C17H27NO17PR3, charge 0; SMILES *OC[C@H](COP(=O)([O-])O[C@@H]1[C@H](OC(*)=O)[C@H](O)[C@@H](O)[C@H](O)[C@H]1O[C@H]1O[C@H](CO)[C@@H](O)[C@H](O)[C@H]1[NH3+])OC(*)=O
- a 1,2-diacyl-sn-glycerolipid [1,2-diacyl-sn-glycerolipid]: CHEBI:144368; formula C5H5O5R3, charge 0; SMILES [1*]C(=O)OC[C@H](CO[3*])OC([2*])=O
Reaction SMILES (left to right): *C(=O)OC[C@]([H])(COP(=O)([O-])O[C@@H]1[C@H](OC(*)=O)[C@H](O)[C@@H](O)[C@H](O)[C@H]1O[C@H]1O[C@H](CO)[C@@H](O)[C@H](O)[C@H]1[NH3+])OC(*)=O.[1*]OC[C@H](CO[3*])OC([2*])=O>>*OC[C@]([H])(COP(=O)([O-])O[C@@H]1[C@H](OC(*)=O)[C@H](O)[C@@H](O)[C@H](O)[C@H]1O[C@H]1O[C@H](CO)[C@@H](O)[C@H](O)[C@H]1[NH3+])OC(*)=O.[1*]C(=O)OC[C@H](CO[3*])OC([2*])=O
Status: preliminary, chemically balanced.

Literature: PMID:19815513, PMID:26563290

These participants make up RHEA:60492: a 2-acyl-6-alpha-D-glucosaminyl-1-(1,2-diacyl-sn-glycero-3-phospho)-1D-myo-inositol + a 1-radyl-2-acyl-sn-glycerolipid = a 2-acyl-6-alpha-D-glucosaminyl-1-(1-radyl,2-acyl-sn-glycero-3-phospho)-1D-myo-inositol + a 1,2-diacyl-sn-glycerolipid
General form of 1 reaction(s):
- a 1-radyl-2-acyl-sn-glycerolipid + a 2-hexadecanoyl-6-alpha-D-glucosaminy-1-(1,2-diacyl-sn-glycero-3-phospho)-1D-myo-inositol = a 2-hexadecanoyl-6-alpha-D-glucosaminyl-1-(1-radyl,2-acyl-sn-glycero-3-phospho)-1D-myo-inositol + a 1,2-diacyl-sn-glycerolipid (RHEA:83763)
